MNXR171239: ginsenoside 20-O-glucosyltransferase

Reaction: UDP (MNXM1102128) + H(+) (MNXM1) + (20S)-20-O-(beta-D-glucosyl)-3-hydroxydammarene (MNXM746737) = UDP-alpha-D-glucose (MNXM1364019) + dammarenediol-II (MNXM4560)
Mass and charge balanced.
Compounds:
- UDP (MNXM1102128; chebi:58223), C9H11N2O12P2, charge -3, SMILES O=C1C=CN([C@@H]2O[C@H](COP(=O)([O-])OP(=O)([O-])[O-])[C@@H](O)[C@H]2O)C(=O)N1
- H(+) (MNXM1; mnx:PROTON), H, charge 1, SMILES [H+]
- (20S)-20-O-(beta-D-glucosyl)-3-hydroxydammarene (MNXM746737; chebi:142484), C36H62O7, charge 0, SMILES CC(C)=CCC[C@](C)(O[C@@H]1O[C@H](CO)[C@@H](O)[C@H](O)[C@H]1O)[C@H]1CC[C@]2(C)[C@@H]1CC[C@@H]1[C@@]3(C)CC[C@H](O)C(C)(C)[C@@H]3CC[C@]12C
- UDP-alpha-D-glucose (MNXM1364019; chebi:58885), C15H22N2O17P2, charge -2, SMILES O=C1C=CN([C@@H]2O[C@H](COP(=O)([O-])OP(=O)([O-])O[C@H]3O[C@H](CO)[C@@H](O)[C@H](O)[C@H]3O)[C@@H](O)[C@H]2O)C(=O)N1
- dammarenediol-II (MNXM4560; chebi:62416), C30H52O2, charge 0, SMILES CC(C)=CCC[C@](C)(O)[C@H]1CC[C@]2(C)[C@@H]1CC[C@@H]1[C@@]3(C)CC[C@H](O)C(C)(C)[C@@H]3CC[C@]12C
EC numbers: 2.4.1.363 (ginsenoside 20-O-glucosyltransferase)

The same reaction in each source database:
- MetaCyc RXN-19702: UDP-alpha-D-glucose + dammarenediol II => (20S)-20-O-beta-(D-glucosyl)-3-hydroxydammarene + UDP + H+
- Rhea 59044: dammarenediol-II + UDP-alpha-D-glucose = (20S)-20-O-(beta-D-glucosyl)-3-hydroxydammarene + UDP + H(+)
- ModelSEED rxn47903: UDP-glucose + Dammarenediol II = UDP + (20S)-20-O-beta-(D-glucosyl)-3-hydroxydammarene
